Pathway figure: VPA induces apoptosis in neutrophils and diminishes their phagocytic capacity
Paper: Exploring the Drug Repurposing Versatility of Valproic Acid as a Multifunctional Regulator of Innate and Adaptive Immune Cells. Rodolfo Soria-Castro, et al. J Immunol Res. 2019;2019:9678098. PMC6437734, F6
Automatic matches of the figure's words to Homo sapiens gene names (unchecked): FPR2, BAX, AN

Caption: VPA induces apoptosis in neutrophils and diminishes their phagocytic capacity. VPA induces apoptosis in neutrophils in response to LPS, by increasing annexin A1 release. Additionally, VPA on its own can alter the mitochondrial membrane potential and increase activation of the both caspase 9 and caspase 3, which activate the apoptosis intrinsic pathway. Furthermore, VPA impedes proliferation by stopping the cells in the G0/G1 cell cycle phase. Finally, VPA reduces their phagocytic and antimicrobial activities against Staphylococcus aureus. Green arrows indicate the processes, molecules, or mediators in the signaling pathway that are augmented and/or promoted by VPA. Red arrows indicate processes, molecules, or mediators in the signaling pathway that are inhibited by VPA.
